Ortholog: 6-methylsalicylate decarboxylase
KEGG ortholog K22213
Symbol: PATG
EC: 4.1.1.52

Functional classification
KEGG Orthology (KO) > Not Included in Pathway or Brite > Unclassified: metabolism > Enzymes with EC numbers
Enzymes > 4. Lyases > 4.1  Carbon-carbon lyases > 4.1.1  Carboxy-lyases > 4.1.1.52  6-methylsalicylate decarboxylase

Cross-references
GO: 0047596

References
Snini SP et al. The gene PatG involved in the biosynthesis pathway of patulin, a food-borne mycotoxin, encodes a 6-methylsalicylic acid decarboxylase. Int J Food Microbiol 171:77-83 (2014) doi:10.1016/j.ijfoodmicro.2013.11.020
